Relations of Homo sapiens GCLM in Comparative Toxicogenomics Database, through Pathway Commons
Gene-to-gene relations here were derived automatically, often by joining two papers through a shared chemical. They need not mean that one gene acts on the other.

GCLM catalyses a step that follows the step catalysed by SLC11A2 [PMID 16961004, 25772431]; SLC3A2 [PMID 200, 7826375, 9675072, 10515893, 10574970, 10733484 and 9 more].
GCLM catalyses a step that precedes the step catalysed by AGT [PMID 12975258, 17666345]; GSTA1 [PMID 8886613, 9084911, 15946636, 17724089, 32715377]; GSTA2 [PMID 9084911, 9877184, 15946636, 17724089, 32715377]; GSTA4 [PMID 14727915, 17724089, 32715377]; GSTM1 [PMID 6095330, 7826396, 8886613, 9084911, 9545290, 10973735 and 2 more]; GSTM2 [PMID 8924604, 10858281, 17724089, 32715377]; GSTM3 [PMID 9545290, 17724089, 32715377]; GSTP1 [PMID 7826396, 8886613, 9877184, 17724089, 32715377]; GSTT1 [PMID 14727918, 17724089, 32715377]; GSTZ1 [PMID 1846734, 17724089, 32715377]; IFNG [PMID 12975258, 28242320, 34352350]; IL1B [PMID 32715377]; INS [PMID 12975258, 20960276, 26364587]; MPO [PMID 12975258, 17724089, 32715377, 34085520]; NOS3 [PMID 12975258, 20562903]; TNF [PMID 12975258, 32613688].
GCLM changes the state of A2M [PMID 23896426, 25728017]; ABCC1 [PMID 12975258, 15579473, 17724089, 32715377]; ABLIM1 [PMID 25728017, 28903495]; ACP1 [PMID 25728017, 28903495]; ADCYAP1R1 [PMID 25728017, 28903495]; ADD1 [PMID 25728017, 28903495]; ADGRB2 [PMID 25728017, 28903495]; ADGRL1 [PMID 25728017, 28903495]; AFF4 [PMID 25728017, 28903495]; AGPAT5 [PMID 25728017, 28903495]; AGT [PMID 23896426, 25728017, 26111765]; AGTPBP1 [PMID 25728017, 28903495]; AKR1B1 [PMID 11306073, 12975258, 17724089, 32715377]; AKR1C1 [PMID 25728017, 28903495]; AKR1C2 [PMID 25728017, 28903495]; ALB [PMID 12975258, 17724089, 23791970, 23896426, 25728017, 32715377]; ALCAM [PMID 25728017, 28903495]; ALDH3B1 [PMID 20699116, 25728017]; AMN1 [PMID 25728017, 28903495]; ANK2 [PMID 25728017, 28903495]; ANK3 [PMID 25728017, 28903495]; ANKRD12 [PMID 25728017, 28903495]; ANXA2 [PMID 23896426, 25728017]; AP2A1 [PMID 25728017, 28903495]; AP2B1 [PMID 25728017, 28903495].
GCLM changes the state of APBA2 [PMID 25728017, 28903495]; APCS [PMID 23896426, 25728017]; APLP2 [PMID 25728017, 28903495]; APOA1 [PMID 23896426, 25728017]; APOA2 [PMID 23896426, 25728017]; APP [PMID 12182891, 18560528, 21925580, 25673500, 25728017, 28903495 and 1 more]; ARHGAP1 [PMID 25728017, 28903495]; ARHGEF12 [PMID 25728017, 28903495]; ARL1 [PMID 25728017, 28903495]; ARL5A [PMID 25728017, 28903495]; ARMC8 [PMID 25728017, 28903495]; AS3MT [PMID 12975258, 17724089, 22955273, 25349987, 32715377]; ATF2 [PMID 25728017, 28903495]; ATF4 [PMID 12975258, 17724089, 24515801, 32715377]; ATP2B4 [PMID 25728017, 28903495]; ATP5F1C [PMID 25728017, 28903495]; ATP5PF [PMID 15949477, 32715377]; ATXN2 [PMID 25728017, 28903495]; AUTS2 [PMID 25728017, 28903495]; AZGP1 [PMID 23896426, 25728017]; B3GALNT1 [PMID 25728017, 28903495]; BAG6 [PMID 25728017, 28903495]; BBX [PMID 25728017, 28903495]; BCL2 [PMID 17136320, 32715377]; BCORL1 [PMID 25728017, 28903495].
GCLM changes the state of BGLAP [PMID 25728017, 31756223]; BID [PMID 12975258, 15126337, 16219905, 17724089, 19464277, 23660334 and 1 more]; BLOC1S6 [PMID 25728017, 28903495]; BTBD10 [PMID 25728017, 28903495]; BTBD8 [PMID 25728017, 28903495]; C3 [PMID 23896426, 25728017]; CABYR [PMID 25728017, 28903495]; CACHD1 [PMID 25728017, 28903495]; CADM3 [PMID 25728017, 28903495]; CADPS [PMID 25728017, 28903495]; CALML5 [PMID 23896426, 25728017]; CAMK2D [PMID 25728017, 28903495]; CAMK2G [PMID 25728017, 28903495]; CAMLG [PMID 25728017, 28903495]; CASP14 [PMID 23896426, 25728017]; CASP3 [PMID 10222263, 12140745, 12975258, 15126337, 17724089, 18560528 and 13 more]; CASP7 [PMID 10222263, 12975258, 17724089, 24515801, 32715377]; CASP8 [PMID 12975258, 17724089, 24515801, 32715377]; CASP9 [PMID 18560528, 21925580, 25728017, 29115570]; CBLB [PMID 25728017, 28903495]; CCL2 [PMID 10919993, 12975258, 17724089, 32715377]; CCL5 [PMID 10919993, 12975258, 13678430, 17724089, 32715377]; CCSER2 [PMID 25728017, 28903495]; CD200 [PMID 25728017, 28903495]; CDC16 [PMID 25728017, 28903495].
GCLM changes the state of CEP57 [PMID 25728017, 28903495]; CHD3 [PMID 25728017, 28903495]; CHID1 [PMID 25728017, 28903495]; CHL1 [PMID 25728017, 28903495]; CHMP3 [PMID 25728017, 28903495]; CHST11 [PMID 25728017, 28903495]; CLASP2 [PMID 25728017, 28903495]; CLIP2 [PMID 25728017, 28903495]; CLSTN1 [PMID 25728017, 28903495]; CLTA [PMID 25728017, 28903495]; CMC2 [PMID 25728017, 28903495]; COA8 [PMID 25728017, 28903495]; COX20 [PMID 25728017, 28903495]; CP [PMID 15703452, 23896426, 25728017]; CRACD [PMID 25728017, 28903495]; CRELD1 [PMID 25728017, 28903495]; CSTA [PMID 23896426, 25728017]; CTNND1 [PMID 25728017, 28903495]; CXCL10 [PMID 12975258, 13678430]; CXCL8 [PMID 10919993, 12975258, 17724089, 20457211, 32715377]; CYCS [PMID 10222263, 10356289, 10358093, 12975258]; CYP3A4 [PMID 12975258, 17724089, 18206979, 32715377]; DAAM1 [PMID 25728017, 28903495]; DAPK1 [PMID 25728017, 28903495]; DCD [PMID 23896426, 25728017].
GCLM changes the state of DENND5A [PMID 25728017, 28903495]; DERL1 [PMID 25728017, 28903495]; DGUOK [PMID 25728017, 28903495]; DMAC2 [PMID 25728017, 28903495]; DMD [PMID 25728017, 28903495]; DMTN [PMID 25728017, 28903495]; DNAAF9 [PMID 25728017, 28903495]; DSG1 [PMID 23896426, 25728017]; DSP [PMID 23896426, 25728017]; DST [PMID 25728017, 28903495]; EBF3 [PMID 25728017, 28903495]; EEF1D [PMID 25728017, 28903495]; EGLN1 [PMID 25728017, 28903495]; EHBP1 [PMID 25728017, 28903495]; ELAVL2 [PMID 25728017, 28903495]; ELOC [PMID 25728017, 28903495]; EPB41 [PMID 25728017, 28903495]; EPB41L3 [PMID 25728017, 28903495]; EPS15L1 [PMID 25728017, 28903495]; EXOC7 [PMID 25728017, 28903495]; F2 [PMID 23896426, 25728017]; FABP5 [PMID 23896426, 25728017]; FAM131A [PMID 25728017, 28903495]; FAM171B [PMID 25728017, 28903495]; FAS [PMID 16039944, 18560528, 21925580].
GCLM changes the state of FCHSD2 [PMID 25728017, 28903495]; FER [PMID 25728017, 28903495]; FGFR1OP2 [PMID 25728017, 28903495]; FHL1 [PMID 25728017, 28903495]; FHOD3 [PMID 25728017, 28903495]; FLNA [PMID 25728017, 28903495]; FLOT2 [PMID 25728017, 28903495]; FLVCR1 [PMID 25728017, 28903495]; FNBP1L [PMID 25728017, 28903495]; FNTA [PMID 25728017, 28903495]; G3BP2 [PMID 25728017, 28903495]; GAPDH [PMID 12975258, 17724089, 21827172, 23896426, 25728017, 32715377]; GC [PMID 23896426, 25728017]; GMFB [PMID 25728017, 28903495]; GNAS [PMID 25728017, 28903495]; GOLGA4 [PMID 25728017, 28903495]; GPM6B [PMID 25728017, 28903495]; GRIA1 [PMID 25728017, 28903495]; GSK3B [PMID 25728017, 28903495]; GSTA1 [PMID 12147362, 12975258, 17724089, 32715377]; GSTA3 [PMID 12975258, 15454730, 15595823, 17724089, 32715377]; GSTA4 [PMID 25728017, 28903495]; GSTM1 [PMID 12975258, 17724089, 22085405, 32715377]; GSTZ1 [PMID 9396740, 11327815, 12852784, 12975258, 15173170, 17724089 and 1 more]; GUCY1A1 [PMID 12975258].
GCLM changes the state of GUCY1B1 [PMID 12975258]; HBB [PMID 23896426, 25728017]; HGSNAT [PMID 25728017, 28903495]; HIKESHI [PMID 25728017, 28903495]; HMGCS1 [PMID 25728017, 28903495]; HMOX1 [PMID 17244614, 18560528, 21925580]; HNRNPC [PMID 25728017, 28903495]; HNRNPD [PMID 25728017, 28903495]; HNRNPM [PMID 25728017, 28903495]; HNRNPR [PMID 25728017, 28903495]; HP [PMID 23896426, 25728017]; HPRT1 [PMID 12975258, 22303861, 28454271]; HPX [PMID 23896426, 25728017]; HRAS [PMID 9345283, 12975258, 17724089, 25728017, 28903495, 32715377]; HRG [PMID 23896426, 25728017]; HRNR [PMID 23896426, 25728017]; HSF1 [PMID 17244614, 18560528, 21925580]; HSPA1A [PMID 17244614, 18560528, 21925580]; HSPH1 [PMID 25728017, 28903495]; IARS1 [PMID 25728017, 28903495]; IDI1 [PMID 25728017, 28903495]; IDO1 [PMID 12975258, 16834326]; IFNG [PMID 12975258, 13678430, 17079650, 17724089, 18214930, 32715377]; IGF2BP2 [PMID 25728017, 28903495]; IGH [PMID 23896426, 25728017].
GCLM changes the state of IGHA1 [PMID 23896426, 25728017]; IGHG4 [PMID 23896426, 25728017]; IGHM [PMID 23896426, 25728017]; IGKV3-20 [PMID 23896426, 25728017]; IGKV3D-15 [PMID 23896426, 25728017]; IL10 [PMID 12975258, 13678430, 17724089, 18214930, 32715377]; IL13 [PMID 12975258, 17079650, 17724089, 18214930, 32715377]; IL1B [PMID 18560528, 20600710, 21925580]; IL2 [PMID 22429591, 32715377]; IL4 [PMID 12975258, 17724089, 18214930, 32715377]; IL5 [PMID 12975258, 13678430]; IL6 [PMID 12975258, 17079650, 17724089, 32715377]; INIP [PMID 25728017, 28903495]; INPP4A [PMID 25728017, 28903495]; ISCU [PMID 25728017, 28903495]; ITIH4 [PMID 23896426, 25728017]; JCHAIN [PMID 23896426, 25728017]; JUP [PMID 23896426, 25728017]; KDM1A [PMID 25728017, 28903495]; KHDRBS3 [PMID 25728017, 28903495]; KIAA1191 [PMID 25728017, 28903495]; KIDINS220 [PMID 25728017, 28903495]; KIF21A [PMID 25728017, 28903495]; KIF2A [PMID 25728017, 28903495]; KIF5C [PMID 25728017, 28903495].
GCLM changes the state of KMT2E [PMID 25728017, 28903495]; KMT5B [PMID 25728017, 28903495]; KNG1 [PMID 23896426, 25728017]; KRT1 [PMID 23896426, 25728017]; KRT10 [PMID 23896426, 25728017]; KRT14 [PMID 23896426, 25728017]; KRT15 [PMID 23896426, 25728017]; KRT16 [PMID 23896426, 25728017]; KRT17 [PMID 23896426, 25728017]; KRT2 [PMID 23896426, 25728017]; KRT5 [PMID 23896426, 25728017]; KRT6B [PMID 23896426, 25728017]; KRT6C [PMID 23896426, 25728017]; KRT9 [PMID 23896426, 25728017]; KYAT3 [PMID 25728017, 28903495]; LCORL [PMID 25728017, 28903495]; LHPP [PMID 25728017, 28903495]; LIFR [PMID 25728017, 28903495]; LIMCH1 [PMID 25728017, 28903495]; LRRC27 [PMID 25728017, 28903495]; LRRFIP2 [PMID 25728017, 28903495]; LRRN3 [PMID 25728017, 28903495]; LSS [PMID 25728017, 28903495]; MACIR [PMID 25728017, 28903495]; MAGI1 [PMID 25728017, 28903495].
GCLM changes the state of MAP4 [PMID 25728017, 28903495]; MAP4K4 [PMID 25728017, 28903495]; MARCHF7 [PMID 25728017, 28903495]; MARK3 [PMID 25728017, 28903495]; MARK4 [PMID 25728017, 28903495]; MAST1 [PMID 25728017, 28903495]; MATR3 [PMID 25728017, 28903495]; MAZ [PMID 25728017, 28903495]; MECP2 [PMID 25728017, 28903495]; MED10 [PMID 25728017, 28903495]; MED31 [PMID 25728017, 28903495]; MEGF8 [PMID 25728017, 28903495]; METTL26 [PMID 25728017, 28903495]; METTL5 [PMID 25728017, 28903495]; MFF [PMID 25728017, 28903495]; MIR9-1HG [PMID 25728017, 28903495]; MLH1 [PMID 25728017, 28903495]; MME [PMID 18560528, 21925580, 25673500, 25728017]; MMP2 [PMID 11929863, 12975258, 15147517, 17561096, 17724089, 32715377]; MMP24 [PMID 25728017, 28903495]; MMP9 [PMID 12975258, 15147517, 17015178, 17724089, 32715377]; MOB4 [PMID 25728017, 28903495]; MRPS11 [PMID 25728017, 28903495]; MRPS18C [PMID 25728017, 28903495]; MSI1 [PMID 25728017, 28903495].
GCLM changes the state of MSL1 [PMID 25728017, 28903495]; MT1A [PMID 10548558, 12975258]; MTA1 [PMID 25728017, 28903495]; MTDH [PMID 25728017, 28903495]; MTIF3 [PMID 25728017, 28903495]; MXRA7 [PMID 25728017, 28903495]; MYL6 [PMID 25728017, 28903495]; NAT1 [PMID 18560528, 20591428, 21925580]; NCDN [PMID 25728017, 28903495]; NCKAP1 [PMID 25728017, 28903495]; NCOA1 [PMID 25728017, 28903495]; NEDD4L [PMID 25728017, 28903495]; NENF [PMID 25728017, 28903495]; NEO1 [PMID 25728017, 28903495]; NEPRO [PMID 25728017, 28903495]; NFKB1 [PMID 12975258, 17640567, 17724089, 32715377]; NLGN2 [PMID 25728017, 28903495]; NLGN3 [PMID 25728017, 28903495]; NOVA1 [PMID 25728017, 28903495]; NPR2 [PMID 25728017, 28903495]; NRCAM [PMID 25728017, 28903495]; NREP [PMID 25728017, 28903495]; NRXN1 [PMID 25728017, 28903495]; NRXN2 [PMID 25728017, 28903495]; NRXN3 [PMID 25728017, 28903495].
GCLM changes the state of NT5C2 [PMID 25728017, 28903495]; NTRK2 [PMID 25728017, 28903495]; OCRL [PMID 25728017, 28903495]; OLA1 [PMID 25728017, 28903495]; ORC4 [PMID 25728017, 28903495]; ORM1 [PMID 23896426, 25728017]; ORM2 [PMID 23896426, 25728017]; OS9 [PMID 25728017, 28903495]; OSBPL9 [PMID 25728017, 28903495]; OXR1 [PMID 25728017, 28903495]; PAFAH1B1 [PMID 25728017, 28903495]; PAPOLA [PMID 25728017, 28903495]; PAQR3 [PMID 25728017, 28903495]; PARK7 [PMID 18560528, 21925580, 23792957]; PARP1 [PMID 10811113, 12975258, 14660655, 15126337, 16024610, 16112521 and 10 more]; PCM1 [PMID 25728017, 28903495]; PDCD4 [PMID 25728017, 28903495]; PDE9A [PMID 25728017, 28903495]; PI4KB [PMID 25728017, 28903495]; PIGX [PMID 25728017, 28903495]; PIP [PMID 23896426, 25728017]; PITHD1 [PMID 25728017, 28903495]; PKIA [PMID 25728017, 28903495]; PLGRKT [PMID 25728017, 28903495]; PLXNB2 [PMID 25728017, 28903495].
GCLM changes the state of PNISR [PMID 25728017, 28903495]; POLDIP3 [PMID 25728017, 28903495]; POSTN [PMID 25728017, 28903495]; PPP2R3C [PMID 25728017, 28903495]; PPP2R5C [PMID 25728017, 28903495]; PPP6C [PMID 25728017, 28903495]; PREPL [PMID 25728017, 28903495]; PRL [PMID 25728017, 32004626]; PRMT9 [PMID 25728017, 28903495]; PRNP [PMID 19697239, 32715377]; PSMA5 [PMID 25728017, 28903495]; PSMB7 [PMID 25728017, 28903495]; PSMD13 [PMID 25728017, 28903495]; PTK2 [PMID 9388267, 9706149, 9755104, 10811113, 10828028, 12140745 and 25 more]; PTPMT1 [PMID 25728017, 28903495]; PTPRF [PMID 25728017, 28903495]; PTS [PMID 25728017, 28903495]; PUF60 [PMID 25728017, 28903495]; PZP [PMID 23896426, 25728017]; R3HDM2 [PMID 25728017, 28903495]; RAB1A [PMID 25728017, 28903495]; RAB30 [PMID 25728017, 28903495]; RAB3GAP1 [PMID 25728017, 28903495]; RAD23B [PMID 25728017, 28903495]; RALGDS [PMID 25728017, 28903495].
GCLM changes the state of RALGPS1 [PMID 25728017, 28903495]; RAN [PMID 25728017, 28903495]; RAP1B [PMID 25728017, 28903495]; RBM12 [PMID 25728017, 28903495]; RBM26 [PMID 25728017, 28903495]; RBM5 [PMID 25728017, 28903495]; RBM6 [PMID 25728017, 28903495]; RELA [PMID 12975258, 17640567, 17724089, 32715377]; RFX3 [PMID 25728017, 28903495]; RLIG1 [PMID 25728017, 28903495]; RNF146 [PMID 25728017, 28903495]; RNF38 [PMID 25728017, 28903495]; RNMT [PMID 25728017, 28903495]; RPRD2 [PMID 25728017, 28903495]; RPS6KA2 [PMID 25728017, 28903495]; RPS6KL1 [PMID 25728017, 28903495]; RSPRY1 [PMID 25728017, 28903495]; RTN4 [PMID 25728017, 28903495]; RUFY1 [PMID 25728017, 28903495]; RUNX1T1 [PMID 25728017, 28903495]; S100A9 [PMID 23896426, 25728017]; S100B [PMID 18560528, 21925580, 30076900]; SAP30BP [PMID 25728017, 28903495]; SAT2 [PMID 25728017, 28903495]; SBF1 [PMID 25728017, 28903495].
GCLM changes the state of SCG3 [PMID 25728017, 28903495]; SDHC [PMID 25728017, 28903495]; SEC31A [PMID 25728017, 28903495]; SELENOP [PMID 16451871, 18560528, 21925580, 23896426, 25728017]; SEMA6A [PMID 25728017, 28903495]; SERPINA1 [PMID 23896426, 25728017]; SERPINA3 [PMID 23896426, 25728017]; SERPINB3 [PMID 23896426, 25728017]; SEZ6L [PMID 25728017, 28903495]; SFXN1 [PMID 25728017, 28903495]; SH3KBP1 [PMID 25728017, 28903495]; SHC3 [PMID 25728017, 28903495]; SHKBP1 [PMID 25728017, 28903495]; SIRT1 [PMID 12975258, 17724089, 32715377]; SKA2 [PMID 25728017, 28903495]; SLC22A4 [PMID 18560528, 21925580, 25490951]; SMIM7 [PMID 25728017, 28903495]; SMPD4 [PMID 25728017, 28903495]; SMR3B [PMID 23896426, 25728017]; SNAP25 [PMID 25728017, 28903495]; SNRPA1 [PMID 25728017, 28903495]; SNW1 [PMID 25728017, 28903495]; SOD1 [PMID 12975258, 17724089, 31162603, 32715377]; SPATS2L [PMID 25728017, 28903495]; SPTAN1 [PMID 25728017, 28903495].
GCLM changes the state of SQSTM1 [PMID 25728017, 28903495]; SS18L1 [PMID 25728017, 28903495]; ST8SIA2 [PMID 25728017, 28903495]; STARD3NL [PMID 25728017, 28903495]; STAU2 [PMID 25728017, 28903495]; SYNE2 [PMID 25728017, 28903495]; TAC1 [PMID 25728017, 28903495]; TACC2 [PMID 25728017, 28903495]; TAF2 [PMID 25728017, 28903495]; TAGLN3 [PMID 25728017, 28903495]; TBC1D7 [PMID 25728017, 28903495]; TCF12 [PMID 25728017, 28903495]; TCP1 [PMID 25728017, 28903495]; TERF1 [PMID 25728017, 28903495]; TF [PMID 10798623, 15703452, 18560528, 21792595, 21925580, 23896426 and 1 more]; TIA1 [PMID 25728017, 28903495]; TK1 [PMID 12975258, 22303861, 28454271]; TM7SF3 [PMID 25728017, 28903495]; TM9SF3 [PMID 25728017, 28903495]; TMEM14A [PMID 25728017, 28903495]; TMEM263 [PMID 25728017, 28903495]; TMEM9B [PMID 25728017, 28903495]; TMOD2 [PMID 25728017, 28903495]; TNF [PMID 12975258, 13678430, 17079650, 17724089, 18560528, 20600710 and 2 more]; TNK2 [PMID 25728017, 28903495].
GCLM changes the state of TP53 [PMID 12807757, 12975258, 17136320, 17724089, 22886373, 25728017 and 2 more]; TPD52L2 [PMID 25728017, 28903495]; TRAK2 [PMID 25728017, 28903495]; TRAPPC12 [PMID 25728017, 28903495]; TRIM16 [PMID 25728017, 28903495]; TSC2 [PMID 25728017, 28903495]; TSG101 [PMID 25728017, 28903495]; TSPAN5 [PMID 25728017, 28903495]; TTL [PMID 25728017, 28903495]; TXN [PMID 18321861, 18560528, 21925580]; U2AF1 [PMID 25728017, 28903495]; UBE2B [PMID 25728017, 28903495]; UBE2J2 [PMID 25728017, 28903495]; UBE2K [PMID 25728017, 28903495]; UBE2Q2 [PMID 25728017, 28903495]; UBE2R2 [PMID 25728017, 28903495]; UBE2V1 [PMID 25728017, 28903495]; UBFD1 [PMID 25728017, 28903495]; UPF3A [PMID 25728017, 28903495]; UQCRB [PMID 25728017, 28903495]; USP10 [PMID 25728017, 28903495]; USP12 [PMID 25728017, 28903495]; USP32 [PMID 25728017, 28903495]; VAV2 [PMID 25728017, 28903495]; VCAN [PMID 25728017, 28903495].
GCLM changes the state of VEGFA [PMID 25728017, 28903495]; WIPI2 [PMID 25728017, 28903495]; WNK1 [PMID 25728017, 28903495]; WRAP73 [PMID 25728017, 28903495]; YBX1 [PMID 25728017, 28903495]; ZC3H7A [PMID 25728017, 28903495]; ZCCHC17 [PMID 25728017, 28903495]; ZFAND1 [PMID 25728017, 28903495]; ZFAND3 [PMID 25728017, 28903495]; ZFAND5 [PMID 25728017, 28903495]; ZFAND6 [PMID 25728017, 28903495]; ZFYVE27 [PMID 25728017, 28903495]; ZIM2 [PMID 25728017, 28903495]; ZMIZ1 [PMID 25728017, 28903495].
GCLM controls consumption of Mercury [PMID 16961004]; chelidonine [PMID 17724089, 32715377]; ethanol [PMID 12975258, 17724089, 32715377]; methylmercury compound [PMID 18560528].
GCLM controls production of Mercury [PMID 18560528, 21925580]; glutathione [PMID 12975258, 17724089, 32715377]; lead(0) [PMID 25728017]; malonaldehyde [PMID 25728017]; nitric oxide [PMID 12975258]; reactive oxygen species [PMID 32715377].
GCLM has its expression controlled by BMP4 [PMID 34480604]; EGF [PMID 34480604]; FGF1 [PMID 34480604]; FGF2 [PMID 34480604]; FGF9 [PMID 34480604]; HGF [PMID 34480604]; IFNG; IL1A; INHBA [PMID 34480604]; KEAP1 [PMID 22476201, 29966676]; NFE2L1 [PMID 20805060]; NFE2L2 [PMID 10733945, 11309284, 12234984, 19273602, 22476201, 22546375 and 12 more]; NOG [PMID 27188386]; NQO1 [PMID 17724089, 20351055, 23535287]; PTGFR [PMID 33486071]; S100B; SLC39A2; TNF [PMID 35724838]; WNT3A [PMID 34480604].
GCLM has its state changed by OGA; SLC31A1 [PMID 17628013, 25594011].
GCLM is affected by (-)-demecolcine [PMID 23649840]; (R,R,R)-alpha-tocopherol [PMID 24530478]; (S)-naringenin [PMID 31254498]; 1,3-benzothiazole-2-thiol [PMID 23999411, 24211530]; 1,4-benzoquinone [PMID 21059386]; 1,4-phenylenediamine [PMID 16314067, 23999411, 27965148]; 1-(2,6,6-trimethylcyclohex-2-en-1-yl)but-2-enone [PMID 27965148]; 1-chloro-2,4-dinitrobenzene [PMID 20146380, 20566472, 23999411, 27965148]; 1-fluoro-2,4-dinitrobenzene [PMID 23999411]; 1-naphthyl isothiocyanate [PMID 27344345]; 17beta-estradiol [PMID 20106945, 22154832, 31614463, 32145629]; 2,2',4,4'-Tetrabromodiphenyl ether [PMID 25305463, 25614096]; 2,3,7,8-tetrachlorodibenzodioxine [PMID 11489354, 17555868, 18163543, 19542225, 20106945, 21570461 and 5 more]; 2,4,6-trinitrobenzenesulfonic acid [PMID 22609641]; 2-(chloromethyl)pyridine [PMID 26198647]; 2-Ethylhexyl acrylate [PMID 27965148]; 2-bromo-2-(bromomethyl)pentanedinitrile [PMID 23999411, 27965148]; 2-hydroxyethyl methacrylate [PMID 30497689]; 2-palmitoylglycerol [PMID 37199045]; 2-tert-butylhydroquinone [PMID 10978506, 12007577, 12081989, 16014739, 19183254, 19328227 and 5 more]; 3-Hydroxybenzo[a]pyrene [PMID 26238291]; 4,4'-methylene-bis-(2-chloroaniline) [PMID 26198647]; 4,4'-sulfonyldiphenol [PMID 34186270]; 4-(ethoxymethylene)-2-phenyloxazol-5-one [PMID 23999411]; 4-methylaminophenol [PMID 27965148].
GCLM is affected by 4-nitro-1,2-phenylenediamine [PMID 26198647]; 4-nitrobenzyl bromide [PMID 23999411]; 4-phenyl-3-furoxancarbonitrile [PMID 22851183]; 7,8-dihydroxycoumarin [PMID 30738023]; 7beta-aminocephalosporanic acid [PMID 24211530]; AL 8810 [PMID 33486071]; Arsenic [PMID 18487201, 19945496, 27413109, 32188015, 32525701, 33434570]; Arsenic Trioxide [PMID 15725085, 19128835, 19350554, 19417148, 23883479, 25003661 and 4 more]; Augmentin [PMID 34767876]; BAY11-7085 [PMID 22851183]; Bandrowski's base [PMID 20566472]; Bardoxolone methyl [PMID 21723306, 34480604, 35724838]; Bisphenol A diglycidyl ether [PMID 27965148]; Bisphenol A glycidylmethacrylate [PMID 27965148]; CHIR 99021 [PMID 34480604]; Carnosol [PMID 20116392]; Chalcone analog [PMID 31299238]; Copper [PMID 20971185, 25167922, 30911355]; DDT [PMID 26198647]; Diallyltetrasulfane [PMID 34887701]; FREE Fe [PMID 19073151]; GW 9662 [PMID 22851183]; Iron [PMID 19073151]; L-ascorbic acid [PMID 34480604]; L-ascorbic acid 2-phosphate [PMID 34480604].
GCLM is affected by LY294002 [PMID 16972261, 19073151, 26577515, 26686574]; Lactic Acid [PMID 20566472]; Mercury [PMID 19937285]; N(alpha)-methyl-L-tryptophan [PMID 31054353]; N-acetyl-L-cysteine [PMID 18723479, 19350554]; N-benzyloxycarbonyl-L-leucyl-L-leucyl-L-leucinal [PMID 20061341, 33434570]; N-tosyl-L-phenylalanyl chloromethyl ketone [PMID 22851183]; Nonidet P-40 [PMID 26552463]; Resveratrol [PMID 19167446, 27818126]; Rosiglitazone [PMID 25572481, 25596134]; S-(1,2-Dichlorovinyl)glutathione [PMID 36576512]; S-(1,2-dichlorovinyl)-L-cysteine [PMID 35811015, 36576512]; S-butyl-DL-homocysteine (S,R)-sulfoximine [PMID 9675072, 16608839, 17724089]; SB 203580 [PMID 22197970]; Securinine [PMID 32662633]; Silver [PMID 22036727, 22546375, 26014281, 27131904, 28959546]; Thioctic Acid [PMID 16249512, 26365678]; Tungsten carbide [PMID 23052192]; Vincristine [PMID 23649840]; XAV939 [PMID 34480604]; Zinc deficiency [PMID 23377617]; [6]-Shogaol [PMID 25148906]; abietic acid [PMID 27965148]; acrolein [PMID 12763045, 24211530]; acrylamide [PMID 28159594, 32763439].
GCLM is affected by all-trans-retinoic acid [PMID 30267739, 33167477]; alpha-hexylcinnamaldehyde [PMID 20566472]; amiodarone [PMID 36586010]; ammonium hexachloroplatinate [PMID 24211530]; ampicillin [PMID 21632981, 22609641]; andrographolide [PMID 25110055, 29355602, 35724838]; anthra[1,9-cd]pyrazol-6(2H)-one [PMID 16972261, 25881548]; antimonite [PMID 32076005]; antimycin A [PMID 33512557]; arachidonic acid [PMID 16704987]; aristolochic acid A [PMID 33212167]; arotinoid acid [PMID 34480604]; arsenite(3-) [PMID 15894712, 19328227, 19933842, 22476201, 25680285, 31272005 and 2 more]; astilbin [PMID 29471006]; azathioprine [PMID 18222062, 22623647, 26198647]; azoxystrobin [PMID 33512557]; benzene [PMID 21843810]; benzidine [PMID 26198647]; benzo[a]pyrene [PMID 15034205, 15894712, 19770486, 20064835, 20106945, 21569818 and 9 more]; benzo[a]pyrene diol epoxide I [PMID 19150397]; benzoic acid [PMID 20566472]; benzylpenicillin [PMID 22609641]; beta-naphthoflavone [PMID 19737606, 32858204]; bisdemethoxycurcumin [PMID 17535857, 19188863]; bisphenol A [PMID 21786754, 30903817].
GCLM is affected by bisphenol F [PMID 34186270]; butan-1-ol [PMID 29432896]; cadmium atom [PMID 21120746, 21172416, 23369406, 25388156, 33398418, 35301059]; cadmium dichloride [PMID 19010381, 20061341, 25596134, 26365678, 26827822]; cannabidiol [PMID 21542829, 31518892]; carbamazepine [PMID 24752500, 25979313]; carbaryl [PMID 27829164]; carnosic acid [PMID 25446857, 26577515, 26686574, 28159594]; celastrol [PMID 17010675]; cerium trichloride [PMID 28954213]; chelator [PMID 30911355]; chenodeoxycholic acid [PMID 17724089, 33819548]; chloroacetaldehyde [PMID 25596134]; chlorogenic acid [PMID 29136249]; chloropicrin [PMID 24211530]; cidofovir anhydrous [PMID 25596134]; cinnamaldehyde [PMID 17178418, 23999411, 24211530, 27965148, 30806763]; cinnamyl alcohol [PMID 20566472, 23999411, 27965148]; cisplatin [PMID 17628013, 25450742, 25596134, 27392435, 29471006]; citral [PMID 27965148]; clavulanic acid [PMID 34767876]; clodronic acid [PMID 25596134]; cobalt atom [PMID 23052192]; cobalt dichloride [PMID 19320972, 22941251, 24386269, 24612858, 29966676]; coniferyl aldehyde [PMID 26275128].
GCLM is affected by copper(II) chloride [PMID 17211630, 24343273]; copper(II) oxide [PMID 24343273]; copper(II) sulfate [PMID 19549813]; cortisol [PMID 34480604]; coumestrol [PMID 19167446]; curcumin [PMID 17198877, 17535857, 17602960, 17999991, 18332871, 19168576 and 7 more]; cyclosporin A [PMID 20106945, 25562108, 25596134, 27989131, 30008028]; deguelin [PMID 33512557]; demethoxycurcumin [PMID 17535857, 19188863, 23386263]; deoxycholic acid [PMID 33819548]; diallyl disulfide [PMID 34887701, 34896185]; diallyl trisulfide [PMID 34887701]; diazinon [PMID 26198647]; diclofenac [PMID 24752500]; diethyl maleate [PMID 10978506, 15115889, 25270620, 33545341, 34480604]; dioxygen [PMID 25596134, 26516004, 29966676, 35883890]; dipotassium bis[mu-tartrato(4-)]diantimonate(2-) trihydrate [PMID 28713220]; diquat [PMID 16962985, 20826540, 21172416]; disulfiram [PMID 20566472]; dodecan-1-ol [PMID 27965148]; dorsomorphin [PMID 27188386]; elesclomol [PMID 18723479]; entinostat [PMID 26272509, 27188386]; enzyme inhibitor [PMID 23301498]; epichlorohydrin [PMID 24211530].
GCLM is affected by ethionamide [PMID 26708503]; ethylene glycol dimethacrylate [PMID 27965148]; eugenol [PMID 20566472, 26198647, 27965148, 30806763]; fenofibrate [PMID 25596134]; fenpyroximate [PMID 33512557]; fluprostenol [PMID 33486071]; formaldehyde [PMID 23649840]; formononetin [PMID 34077701]; gedunin [PMID 17010675]; glycochenodeoxycholic acid [PMID 33819548]; glycocholic acid [PMID 33819548]; glycodeoxycholic acid [PMID 33819548]; glyoxal [PMID 27965148]; guggulsterone [PMID 22851183]; hemin [PMID 33434570]; hexachlorocyclohexane [PMID 26198647]; hexamethylene diisocyanate [PMID 24211530]; hexane [PMID 20566472]; homoeriodictyol [PMID 29902531]; hydrogen peroxide [PMID 12414654, 18951874, 19902159, 23410634, 26846883, 29274434 and 2 more]; hydroquinone [PMID 21059386, 30547568, 31256213]; hypochlorous acid [PMID 18156441, 19376150]; ibuprofen [PMID 11909699, 25596134]; ifosfamide [PMID 25596134]; indometacin [PMID 11909699].
GCLM is affected by iron(III) citrate [PMID 29959986]; isoeugenol [PMID 20566472, 23999411, 27965148]; isoflavones [PMID 17374662]; isoniazide [PMID 30008028]; isotretinoin [PMID 20436886]; ivermectin [PMID 32959892]; ketoprofen [PMID 11909699]; lead diacetate [PMID 25270620, 26498409]; lead(0) [PMID 37386098]; limonene [PMID 27965148]; linoleic acid [PMID 26879219]; lipopolysaccharide [PMID 35811015]; lithocholic acid [PMID 17724089, 20146260]; menadione [PMID 12414654, 23410634, 25270620]; mercaptopurine [PMID 18222062]; mercury dibromide [PMID 26272509, 27188386]; mercury dichloride [PMID 27188386]; mesalamine [PMID 27818126]; metformin [PMID 25596134, 33838154]; methyl methanesulfonate [PMID 23649840, 26011545]; methyl salicylate [PMID 20566472]; methylarsonous acid [PMID 19945496, 24625837]; methylisothiazolinone [PMID 30806763]; methylmercury chloride [PMID 20061341, 23179753, 26272509, 27188386, 28001369, 32061141 and 1 more]; monascin [PMID 23331247].
GCLM is affected by motexafin gadolinium [PMID 16357179]; naphthoquinone [PMID 23811387]; naproxen [PMID 11909699]; nickel atom [PMID 25583101]; nickel sulfate [PMID 16314067, 20566472]; niclosamide [PMID 36318118]; nilotinib [PMID 23883479]; ochratoxin A [PMID 16251485, 18417182, 30008028, 30559759]; organoselenium compound [PMID 25167922]; oxidopamine [PMID 25446857, 33486071]; p-chloromercuribenzoic acid [PMID 26272509, 27188386]; para-Cresidine [PMID 26198647]; paracetamol [PMID 11245408, 17202758, 17202762, 18468992, 21420995, 25499718 and 11 more]; paraoxon [PMID 24413757]; paraquat [PMID 24530478, 27288846, 28467894, 31216030, 34097952, 35182771]; perfluorodecanoic acid [PMID 23567314]; perfluorononanoic acid [PMID 32588087]; perfluorooctane-1-sulfonic acid [PMID 33772556]; perfluorooctanoic acid [PMID 33772556]; phenobarbital [PMID 19159669]; phenol [PMID 26198647]; phenoxymethylpenicillin [PMID 22609641]; phenyl benzoate [PMID 27965148]; phenylmercury acetate [PMID 26272509, 27188386]; phorbol 13-acetate 12-myristate [PMID 24632381].
GCLM is affected by picoxystrobin [PMID 33512557]; plumbagin [PMID 20028456]; polycyclic arene [PMID 22579512]; polymyxin B2 [PMID 37088170]; potassium bromate [PMID 30008028, 30559759]; propan-2-ol [PMID 20566472]; pyrimidifen [PMID 33512557]; quercetin [PMID 19183254, 19576171, 21632981, 22197970, 25881548, 26198647 and 2 more]; reactive oxygen species [PMID 25800948]; ribonucleotide; rotenone [PMID 17657281, 33512557]; saponin [PMID 29274434]; silibinin [PMID 23331247]; sodium arsenite [PMID 12679051, 16014739, 20100676, 20805060, 20886546, 21281968 and 20 more]; sodium dodecyl sulfate [PMID 20566472]; staurosporine [PMID 17628013]; sulforaphane [PMID 19071154, 19303893, 20442190, 20932822, 21539383, 21723306 and 7 more]; sunitinib [PMID 31533062]; suprofen [PMID 11909699]; tartrazine [PMID 33819548]; tebufenpyrad [PMID 33512557]; temozolomide [PMID 31758290]; tert-butyl hydroperoxide [PMID 12414654, 23410634, 27509014, 30547568]; thifluzamide [PMID 33512557]; thiram [PMID 23999411, 24211530, 27965148].
GCLM is affected by toluene [PMID 28245982]; triacsin C [PMID 16704987]; trichostatin A [PMID 28542535]; tunicamycin [PMID 17127020, 29453283, 36586010]; undecanal [PMID 27965148]; undecenoic acid [PMID 27965148]; ursodeoxycholic acid [PMID 19073151]; valproic acid [PMID 23179753, 24383497, 25192806, 26272509, 27188386, 28001369 and 2 more]; vanillin [PMID 17178418]; wortmannin [PMID 34077701]; zinc acetate [PMID 16357179]; zinc dichloride [PMID 18385089]; zinc oxide [PMID 35247504, 36368621, 36535435].
GCLM is in a complex with MYC.